Aff2 (MGI:MGI:1202294)
Organism: Mus musculus
Type: Gene Ontology causal activity model

Annotated activities:
- Aff2 acts causally upstream of or within learning or memory [mutant phenotype: PMID 11923441]
- Aff2 acts causally upstream of or within nuclear speck organization [sequence orthology: PMID 23562910]
- Aff2 acts causally upstream of or within negative regulation of gene expression [mutant phenotype: PMID 23562910]
- Aff2 acts causally upstream of or within regulation of gene expression [sequence orthology: PMID 23562910]
Other statements:
- Aff2 (located in nuclear speck (part of camera-type eye photoreceptor cell)) [direct assay: PMID 26013685]
- Aff2 (located in nucleus (part of retina)) [direct assay: PMID 26013685]